Type: chemical
Organism: Homo sapiens

Targets:
- [this chemical] down-regulates the activity of CHRM2 by chemical inhibition. PMID 2704370
- [this chemical] down-regulates the activity of CHRM3 by chemical inhibition. PMID 2704370
- [this chemical] down-regulates the activity of CHRM4 by chemical inhibition. PMID 2704370
- [this chemical] down-regulates the activity of CHRM5 by chemical inhibition. PMID 2704370

Regulator: atropine
Identifier: CHEBI:16684